RNF114 (ring finger protein 114)
Signalling relations curated in SPIKE. Organism: Homo sapiens.

- Interacts with: UBE2D3 (Y2H) [PMID 19549727]; UBE2E1 (Y2H) [PMID 19549727]; UBE2D1 (Y2H) [PMID 19549727]; UBE2D2 (Y2H) [PMID 19549727]; UBE2D4 (Y2H) [PMID 19549727]; UBE2L6 (Y2H) [PMID 19549727]; AK5 (IP) [PMID 16169070]; UBE2E3 (Y2H) [PMID 19549727]; UEVLD (Y2H) [PMID 19549727]